MNXR135471: 1,2-alpha-L-fucosidase

Reaction: alpha-L-fucose (MNXM1364298) + methyl beta-D-galactoside (MNXM3304) = H2O (WATER)
Not balanced or not checked.
Compounds:
- alpha-L-fucose (MNXM1364298; chebi:42548), C6H12O5, charge 0, SMILES C[C@@H]1O[C@@H](O)[C@@H](O)[C@H](O)[C@@H]1O
- methyl beta-D-galactoside (MNXM3304; chebi:17540), C7H14O6, charge 0, SMILES CO[C@@H]1O[C@H](CO)[C@H](O)[C@H](O)[C@H]1O
- H2O (WATER; mnx:WATER), H2O, charge 0, SMILES [H]O[H]
EC numbers: 3.2.1.63 (1,2-alpha-L-fucosidase)

The same reaction in each source database:
- ModelSEED rxn07051: H2O = L-Fucose + Methyl beta-D-galactoside
